Reaction: G10540 + H2O <=> D-Mannose + G10542
KEGG reaction R06150

[Equation]
G10540 + H2O <=> D-Mannose + G10542

[Compounds]
  H2O (C00001, H2O)
  D-Mannose (C00159, C6H12O6)

[Enzymes]
  mannan exo-1,2-1,6-alpha-mannosidase (EC 3.2.1.137)
  mannan 1,2-(1,3)-alpha-mannosidase (EC 3.2.1.77)
